A compound

[Properties]
* Formula: C55H83N17O22
* Exact mass: 1333.5899
* Mol weight: 1334.3482
* Sequence: 0 Suc-Tyr  1 Dab  2 D-Ser  3 Arg  4 D-Ser  5 fOHOrn  6 Lys 7 fOHOrn  8 Thr  9 Thr  (Cyclization: 6-9)
* Type: NRP
* Organism: Pseudomonas aeruginosa PAO1
* Gene: 0-1 pvdL [UP:Q9I157]; 2-5 pvdI [UP:Q5DIV7]; 6-7 pvdJ [UP:Q5DIV8]; 8-9 pvdD [UP:Q5DIV9]

Name of this compound: Pyoverdine I
KEGG compound C15718

[Comment]
* 0 Tyr and 1 Dab are modified to form a fluorescent dihydroxyquinoline chromophore.
* 5 fOHOrn and 7 fOHOrn are N5-Formyl-N5-hydroxyornithine.

[Cross-references]
* PubChem: 47205044
* ChEBI: 80048
* NIKKAJI: J2.795.819B
